Enzyme: D-erythrulose 4-phosphate isomerase
EC 5.3.1.34
Class: Isomerases > Intramolecular oxidoreductases > Interconverting aldoses and ketoses, and related compounds
Systematic name: D-erythrulose-4-phosphate ketose-aldose isomerase
Also called: eryI (gene name)

## Reaction
D-erythrulose-4-phosphate = D-erythrose 4-phosphate

## Reactions in KEGG
D-Erythrulose 4-phosphate <=> D-Erythrose 4-phosphate (R11333)

## Substrates
D-erythrulose-4-phosphate

## Products
D-erythrose 4-phosphate

## Comment
The enzyme, characterized from the pathogenic bacterium Brucella abortus, which causes brucellosis in livestock, participates in erythritol catabolism.

## Orthologs
D-erythrulose 4-phosphate isomerase (eryI, K21911)

## History
EC 5.3.1.34 created 2016

## References
Barbier T et al. Erythritol feeds the pentose phosphate pathway via three new isomerases leading to D-erythrose-4-phosphate in Brucella. Proc Natl Acad Sci U S A 111:17815-20 (2014) PMID:25453104
